Text mining of the figure suggests these Homo sapiens genes: HLA-DRB1, LOX, DES

Caption: Root Phenotypes of Wild-Type, noxy2, and coi1-1 Plants Responding to Oxylipins.Ten-day-old seedlings grown on MS medium and in the presence of 9-HOT (25 μM), 9-oxo-C9 (15 μM), or JA (10 μM). The scheme at right shows the branches leading to the synthesis of active oxylipins and the phenotypes induced. AOC, allene oxide cyclase; AOS, allene oxide synthase; DES, divinyl ether synthase; HPL, hydroperoxide lyase; LOX, lipoxygenase; PR, peroxygenase; RD, reductase.
Paper: Oxylipins Produced by the 9-Lipoxygenase Pathway in Arabidopsis Regulate Lateral Root Development and Defense Responses through a Specific Signaling Cascade. Tamara Vellosillo, et al. Plant Cell. 2007 Mar;19(3):831-846. PMC1867370, F9
Pathway figure: Root Phenotypes of Wild-Type, noxy2, and coi1-1 Plants Responding to Oxylipins.Ten-day-old seedlings grown on MS medium and in the presence of 9-HOT (25 μM), 9-oxo-C9 (15 μM), or JA (10 μM)
